Text mining of the figure suggests these Homo sapiens genes: CGAS, IRF3, TBK1

Caption: The mechanism of the cGAS-STING pathway. When pathogens such as bacteria and viruses invade the body, they release dsDNA; this also includes DNA derived from mitochondria dysfunction and dead cells. These dsDNA molecules are recognized and bound by cGAS, which then catalyzes the production of cGAMP. cGAMP can bind to and activate STING. Upon activation, STING undergoes conformational changes and dimerization and then translocates from the endoplasmic reticulum (ER) to the perinuclear region via the Golgi apparatus. Activated STING serves as a scaffold to recruit and activate the kinase TBK1. Subsequently, TBK1 phosphorylates the transcription factor IRF3. Phosphorylated IRF3 forms a dimer, translocates to the nucleus, and cooperates with other factors (e.g., NF-κB) to initiate the transcriptional expression of IFN-I and various inflammatory cytokines
Paper: The cGAS-STING Pathway in Pulmonary Diseases: Mechanisms and Therapeutic Potential. Zhuo Zhang, et al. Int J Mol Sci. 2025 Nov;26(21). PMC12607373, F1
Pathway figure: Mechanism of the cGAS-STING pathway
